PRTN3: innate immunity interactions
Curated in InnateDB. Organism: Homo sapiens.

Cleavage reaction involving IL18 and PRTN3 (protein cleavage; PRTN3 as enzyme, IL18 as enzyme target). protease assay, PMID 22270365
Cleavage reaction involving IL32 and PRTN3 (protein cleavage; PRTN3 as enzyme, IL32 as enzyme target). protease assay, PMID 16488976
Cleavage reaction involving IL33 and PRTN3 (protein cleavage; PRTN3 as enzyme, IL33 as enzyme target). protease assay, PMID 22307629; protease assay, PMID 22270365
Cleavage reaction involving Il33 and PRTN3 (protein cleavage; PRTN3 as enzyme, Il33 as enzyme target). protease assay, PMID 22270365
Cleavage reaction involving PRTN3 and CAMP (cleavage; PRTN3 as enzyme, CAMP as enzyme target; CAMP dna). protease assay, neutrophil, PMID 11389039
Cleavage reaction involving PRTN3 and CXCL14 (protein cleavage; PRTN3 as enzyme, CXCL14 as enzyme target). protease assay, PMID 25964486
IL32 physically interacts with PRTN3 (physical interaction). surface plasmon resonance, PMID 16488976
PRTN3 interacts with EGR1 (physical association; PRTN3 dna). chromatin immunoprecipitation assay, prostate cancer cell line, PMID 19032775